Target: FMN1
Organism: Homo sapiens
Identifier: Q68DA7
Protein name: Formin-1

Regulation collected from pathway and interaction resources:
AR (Androgen receptor) regulates transcription of FMN1 [HTRIdb; PMID 20610535]

Intercellular roles and location: intracellular, plasma membrane